Reactions of EC class 3.1.27 outside named pathways (BKMS-react)

- ribonuclease F (EC 3.1.27.7): tRNA precursor + H2O = [RNA]-3'-ribonucleoside-3'-phosphate + 5'-hydroxy-ribonucleotide-3'-[RNA] + H+
   note: natural substrates, nucleotide
   ids: MetaCyc 3.1.27.7-RXN
- Ribonuclease V (EC 3.1.27.8): poly(A) tail + H2O = adenosine 3'-monophosphate
   note: natural substrates, generic, polymer
   ids: MetaCyc 3.1.27.8-RXN
- ribonuclease F (EC 3.1.27.7): tRNA precursors + H2O = 3'-phosphooligonucleotides
   note: natural substrates, generic, nucleotide
   ids: BRENDA BS93176